Caption: mTOR signaling pathway. This pathway is stimulated by a number of extracellular stimuli, including nutrients, growth factors, stress and viral infection. Signaling generated by these stimuli is relayed to downstream effectors by the mTORC1 complex. The mTORC1 can be inhibited by rapamycin treatment. The upstream activators of the mTORC2 complex however are currently unknown and mTORC2 is insensitive to rapamycin treatment. Upon activation, the mTORC1 complex phosphorylates 4E-BPI and S6K resulting in their dissociation from the cap-binding protein, eIF4E, and initiation factor 3(eIF3)respectively. This signals to impact downstream events including ribosome biogenesis, translation and cell growth. The effector molecules of mTOR pathway are targeted and modified by many viruses to preferentially translate their own mRNA as explained in the text. The Sm t-Ag of polyomaviruses also targets this pathway at different levels as indicated.
Paper: Small Tumor Antigen of Polyomaviruses: Role in Viral Life Cycle and Cell Transformation. Kamel Khalili, et al. J Cell Physiol. ;215(2):309-319. PMC2716072, Fig. 4
Pathway figure: mTOR signaling pathway
